# ytkL

Organism: Bacillus subtilis 168
Source: DBTBS 4.1

Genes
Genes Synonyms Direction Genome position Function COG ID
ytkL
- 3009915..3010598 COG2220R

Operon evidence: Genome analysis; upstream and downstream genes are on the opposite strand
Reference: Lapidus A, et al. (1997), Genbank AF008220

Promoters

Binding factor Regulation Location Absolute position Binding seq.(cis-element) Experimental evidence
SigB Promoter ND 3010623..3010664 ATAAGTTTTTCAGCTTTTTAAAAAGGGAAAATAAAAAAAACA Petersohn A, et al. (1999): HB

Terminator

Terminator sequence Absolute position Position from stop codon Free energy [kcal/mol] Downstream of
TGAAACCATCTCCTGATGAATCAGGAGGTGGTTTTTATTTTTTCAG
     >>>>>>>>>>>    <<<<<<<<<<<
3009880..3009905
10..35
-19.5
ytkL
